Suppressor mutations reveal an NtrC-like response regulator, NmpR, for modulation of Type-IV Pili-dependent motility in Myxococcus xanthus
Suppressor mutations reveal an NtrC-like response regulator, NmpR, for modulation of Type-IV Pili-dependent motility in Myxococcus xanthus. Daniel J. Bretl, et al. PLoS Genet. 2018 Oct;14(10):e1007714. PMC6211767, F9

The presence of oxygen is sensed by the protoglobin domain of the SK NmpU. During high oxygen conditions, NmpU is “on”, autophosphorylating and subsequently phosphorylating the receiver domain of the hybrid RR-SK NmpS. We propose this would maintain NmpS in an “off” state. Additionally, the first receiver domain of NmpT serves as a phospho-sink for NmpU. When oxygen is limiting, perhaps in certain soil types/depths or during multi-cellular development, NmpU switches to an “off” state, leading to the loss of phosphorylation of NmpS and turning “on” the second branch of the pathway. NmpS phosphorylation of the RR NmpR under these conditions activates NmpR leading to modulation of the expression of pilR, which in turn regulates pilA expression influencing T4P-dependent motility.
